1-(2-(3,4-dichlorophenyl)ethyl)-4-methylpiperazine
organism not stated, Comparative Toxicogenomics Database, MeSH C093337

Interactions in context:
- 1-(2-(3,4-dichlorophenyl)ethyl)-4-methylpiperazine binds to and results in decreased activity of SIGMAR1 protein (PMID 15451042)
